Reaction: dTDP-beta-L-rhamnose + K-252c = dTDP + K252d + H(+)
Mass and charge balanced.

The same reaction in each source database:
- MetaCyc: dTDP-beta-L-rhamnose + K-252c => H+ + K252d + dTDP
- ModelSEED: dTDP-rhamnose + K-252c = dTDP + K-252d

Names: RXN-10925.c

Source identifiers: MetaCyc RXN-10925, ModelSEED rxn21221
MetaNetX MNXR116587
